Organism: Homo sapiens
Source: CORUM
Cell line: 143B cells and C-124 human skin fibroblasts
Purification: mass spectrometry studies of complexes; blue native page
Reference: PMID 28199844

Subunits (18):
- COX4I1 (cytochrome c oxidase subunit 4I1): Cytochrome c oxidase subunit 4 isoform 1, mitochondrial
- COX5A (cytochrome c oxidase subunit 5A): Cytochrome c oxidase subunit 5A, mitochondrial
- COX5B (cytochrome c oxidase subunit 5B): Cytochrome c oxidase subunit 5B, mitochondrial
- COX6A1 (cytochrome c oxidase subunit 6A1): Cytochrome c oxidase subunit 6A1, mitochondrial
- COX6B1 (cytochrome c oxidase subunit 6B1): Cytochrome c oxidase subunit 6B1
- COX6C (cytochrome c oxidase subunit 6C): Cytochrome c oxidase subunit 6C
- COX7A2 (cytochrome c oxidase subunit 7A2): Cytochrome c oxidase subunit 7A2, mitochondrial
- COX7B (cytochrome c oxidase subunit 7B): Cytochrome c oxidase subunit 7B, mitochondrial
- COX7C (cytochrome c oxidase subunit 7C): Cytochrome c oxidase subunit 7C, mitochondrial
- COX8A (cytochrome c oxidase subunit 8A): Cytochrome c oxidase subunit 8A, mitochondrial
- COXFA4 (cytochrome c oxidase associated subunit FA4): Cytochrome c oxidase subunit NDUFA4
- HIGD1A (HIG1 hypoxia inducible domain family member 1A): HIG1 domain family member 1A, mitochondrial
- MT-CO1 (mitochondrially encoded cytochrome c oxidase I): Cytochrome c oxidase subunit 1
- MT-CO2 (mitochondrially encoded cytochrome c oxidase II): Cytochrome c oxidase subunit 2
- MT-CO3 (mitochondrially encoded cytochrome c oxidase III): Cytochrome c oxidase subunit 3
- PET100 (PET100 cytochrome c oxidase chaperone): Protein PET100 homolog, mitochondrial
- PET117 (PET117 cytochrome c oxidase chaperone): Protein PET117 homolog, mitochondrial
- PNKD (PNKD metallo-beta-lactamase domain containing): Probable hydrolase PNKD

Complex: Cytochrome c oxidase including assembly factors (COX, PET100, PET117, MR-1S)
MR-1S is a splice variant of PNKD (MR1).
Synonyms: COX including assembly factors; complex IV including assembly factors
Functions: cytochrome-c oxidase activity; mitochondrial inner membrane; respiratory electron transport chain
